Caption: Proposed mechanism for NMDA receptor-mediated increases in cAMP in the striatum. Activation of NMDA receptors results in increased intracellular Ca2+ levels. Ca2+ stimulates the release of 5′AMP, which is transported across the membrane via a bidirectional nucleotide transporter (). 5′AMP is broken down to adenosine via membrane-bound ecto 5′ nucleotidase. Adenosine then stimulates adenosine A2a receptors, which are positively coupled to Gs. Once the adenosine A2a receptor is stimulated, Gs activates adenylyl cyclase type V, which in turn triggers the breakdown of ATP to cAMP.
Paper: A Common Signaling Pathway for Striatal NMDA and Adenosine A2a Receptors: Implications for the Treatment of Parkinson's Disease. Joanne E. Nash, et al. J Neurosci. 2000 Oct 15;20(20):7782-7789. PMC6772864, F8
Pathway figure: Proposed mechanism for NMDA receptor-mediated increases in cAMP in the striatum
